MNXR197022: reaction in the MetaNetX namespace

Reaction: 2-hydroxy-3-carboxy-6-methoxy-hexa-2,4-dienoate (MNXM1368569) + H(+) (MNXM1) = 2,3-dihydroxy-4-methoxybenzoate (MNXM165591) + O2 (MNXM735438)
Mass and charge balanced.

The same reaction in each source database:
- ModelSEED rxn42481: O2 + 2,3-dihydroxy-4-anisate = H+ + 2-hydroxy-3-carboxy-6-methoxy-hexa-2,4-dienoate
